Pathway: L-isoleucine biosynthesis
Organism: Pyrobaculum arsenaticum (strain DSM 13514 / JCM 11321 / PZ6)

Class: Amino-acid biosynthesis

Sub-pathway: L-isoleucine from 2-oxobutanoate
Step 2 of 4: Ketol-acid reductoisomerase (NADP(+)), gene ilvC (Pars_1722), UniProt A4WLK6, EC 1.1.1.86
  (2R)-2,3-dihydroxy-3-methylbutanoate + NADP(+) = (2S)-2-acetolactate + NADPH + H(+) [RHEA:22068]
  (2R,3R)-2,3-dihydroxy-3-methylpentanoate + NADP(+) = (S)-2-ethyl-2-hydroxy-3-oxobutanoate + NADPH + H(+) [RHEA:13493]
  Cofactors: Mg(2+)
  Evidence for the pathway: by sequence model
Step 3 of 4: Dihydroxy-acid dehydratase, gene ilvD (Pars_2269), UniProt A4WN46, EC 4.2.1.9
  (2R)-2,3-dihydroxy-3-methylbutanoate => 3-methyl-2-oxobutanoate + H2O [RHEA:24809]
  (2R,3R)-2,3-dihydroxy-3-methylpentanoate => (S)-3-methyl-2-oxopentanoate + H2O [RHEA:27694]
  Cofactors: [2Fe-2S] cluster, Mg(2+)
  Evidence for the pathway: by sequence model
